OSBPL7 (Homo sapiens): relations recorded in Comparative Toxicogenomics Database
Gene-to-gene relations here were derived automatically, often by joining two papers through a shared chemical. They need not mean that one gene acts on the other.

OSBPL7 is affected by 17beta-estradiol [PMID 19429434]; 2-methylcholine [PMID 21179406]; CGP 52608 [PMID 28238834]; N(alpha)-methyl-L-tryptophan [PMID 31054353]; S-(1,2-dichlorovinyl)-L-cysteine [PMID 35811015]; acrylamide [PMID 32763439]; aflatoxin B1 [PMID 30157460]; benzo[a]pyrene [PMID 27901495]; bis(2-chloroethyl) sulfide [PMID 25102026]; butanal [PMID 26079696]; calcitriol [PMID 21592394]; cisplatin [PMID 27392435]; doxorubicin [PMID 29803840]; leflunomide [PMID 28988120]; lipopolysaccharide [PMID 35811015]; methyl methanesulfonate [PMID 23649840]; paracetamol [PMID 22230336]; raloxifene hydrochloride [PMID 19429434]; sulforaphane [PMID 31838189]; sunitinib [PMID 31533062]; tamoxifen [PMID 19429434]; testosterone [PMID 21592394]; urethane [PMID 28818685].
OSBPL7 is in a complex with RORA.